Reaction: H+ + NADPH + O2 + Benzylacetone <-> H2O + NADP+ + Phenylacetic acid (SABIO-RK)
MetaNetX Reaction: MNXR133678

Mycobacterium tuberculosis: phenylacetone monooxygenase (EC 1.14.13.92), ethA (P9WNF9). Source: The prodrug activator EtaA from Mycobacterium tuberculosis is a Baeyer-Villiger monooxygenase (PMID 14610090).
  Benzylacetone + NADPH + H+ + O2 => Phenylacetic acid + NADP+ + H2O; recombinant; pH 8.5, 25 °C; kcat 0.021 s^-1, Km(Benzylacetone) 0.00052 M, concentration(NADPH) 0.0002 M, concentration(unknown compound) 1e-06 M